A KEGG ortholog group

Pathways
  RNA polymerase (map03020)

Diseases
  Treacher Collins syndrome (H00610)

Functional classification
  KEGG Orthology (KO) > Brite Hierarchies > Protein families: genetic information processing > Transcription machinery
  Enzymes > 2. Transferases > 2.7  Transferring phosphorus-containing groups > 2.7.7  Nucleotidyltransferases > 2.7.7.6  DNA-directed RNA polymerase
  Transcription machinery > Eukaryotic type > RNA polymerase I system > RNA polymerase I > Core subunits
  RNA polymerases [br01611.html] > RNA polymerases in prokaryotes and eukaryotes

The ortholog described above: DNA-directed RNA polymerase I subunit RPA2
KEGG ortholog K03002
Symbol: RPA2, POLR1B
EC: 2.7.7.6

Genes in model organisms
  Homo sapiens (human): POLR1B
  Mus musculus (house mouse): Polr1b
  Drosophila melanogaster (fruit fly): Polr1B
  Caenorhabditis elegans (nematode): rpoa-2
  Saccharomyces cerevisiae (budding yeast): RPA135
  Arabidopsis thaliana (thale cress): NRPA2
  Rattus norvegicus (rat): Polr1b
  Danio rerio (zebrafish): polr1b
  Schizosaccharomyces pombe (fission yeast): rpa2
  Oryza sativa japonica (Japanese rice): 9270457

Cross-references
  COG: COG0085
  GO: 0003899

References
  Kuhn CD et al. Functional architecture of RNA polymerase I. Cell 131:1260-72 (2007) doi:10.1016/j.cell.2007.10.051
